Follicle stimulating hormone (FSH) signaling
Homo sapiens pathway, WikiPathways WP2035
Classified as: gonadtroph; follicle-stimulating hormone signaling pathway; granulosa cell

The Follicle Stimulating Hormone (FSH) is an anterior pituitary gonadotropin belonging to the family of glycoprotein hormones that includes thyroid stimulating hormone (TSH), Leutinizing Hormone (LH) and Chorionic Gonadotropin. FSH controls the growth and maturation of follicles in the females and spermatogenesis in males. FSH is a heterodimer and shares a common alpha sub-unit with the other glycoprotein hormones in its family and has a specific beta subunit that confers receptor specificity and biological activity to the hormone. FSH acts through the FSH receptor (FSHR), a G protein coupled receptor  that is expressed exclusively on the granulosa cells of ovaries and Sertoli cells of the testis  in humans. FSH signaling involves activation of adenylyl cyclase activity and the increased production of cAMP. This activates the cAMP dependent protein kinases such as PKA, PKB and PKC that, in turn, lead to the phosphorylation of specific transcription factors such as cAMP response element binding protein (CREB) and Forkhead box protein O1 (FOXO1). In addition to activation of PI3K/Akt module, PKA also induces p38 mapk which, in turn, controls other kinase cascades. Activated Akt also induces the mTOR axis that stimulates mRNA translation by phosphorylating p70 S6 kinase and, consequently, the 40 S ribosomal protein S6 that results in the activation of eukaryotic initiation factor (eIF) 4E. It also indirectly aids in the activation of extracellular signal-regulated protein kinases (ERKs). FSH induces important genes required for steroidogenesis as well as growth and maturation of germ cells. The important target genes include aromatase (CYP19A1), the lutenizing hormone receptor (LHR) and the vascular endothelial growth factor (VEGF).

Please access this pathway at NetSlim database.
If you use this pathway, please cite following paper: Telikicherla, D., Ambekar, A., Palapetta, S. M., Dwivedi, S. B., Raju, R., Sharma, J., Prasad, T. S. K., Ramachandra, Y. L., Mohan, S. S., Maharudraiah, J., Mukherjee, S. and Pandey, A. (2011). A comprehensive curated resource for Follicle Stimulating Hormone signaling. BMC Research Notes. 4, 408.

Interactions:
- FSHR {P} leads to TSC2 {P} (dashed line)
- TSC2 {P} leads to RHEB (dashed line)
- RHEB leads to AKT1 {P} (dashed line)
- AKT1 {P} leads to FOXO1 {P} (dashed line)
- AKT1 {P} leads to MTOR {P} (dashed line)
- MTOR {P} leads to RPS6KB2 {P} + RPS6KB1 {DeP} (dashed line)
- MTOR {P} leads to SGK1 {P} (dashed line)
- MTOR {P} leads to EIF4EBP1 {P} (dashed line)
- RPS6KB2 {P} leads to RPS6 {P} (dashed line)
- FSHR leads to APPL1
- FSHR leads to SRC {P} (dashed line)
- FSHR leads to PRKACA (dashed line)
- SRC {P} leads to RAF1 {P} (dashed line)
- RAF1 {P} leads to MAPK3 {P} (dashed line)
- PRKACA leads to HIST3H3 (H3-4) {P}
- PRKACA leads to MAPK14 {P} (dashed line)
- PRKACA leads to CREB1 {P} (dashed line)
- CREB1 {P} -> CYP19A1 RNA (transcription/translation)
- CREB1 {P} -> AREG RNA (transcription/translation)
- CREB1 {P} -> BDNF RNA (transcription/translation)
- CYP19A1 RNA leads to Steroidogenesis (dashed line)
- GRK6 leads to FSHR {P}
- RPS6KB1 {DeP} leads to RPS6 {P} (dashed line)
- MAPK1 {P} leads to PRKCA (dashed line)

Also drawn, without a connecting line: CGA

Genes and proteins (27): MAPK1, FSHB, FSHR, CGA, MAPK3, AKT1, RPS6, TSC2, CREB1, H3-4, RPS6KB1, FOXO1, MAPK14, GRK6, RPS6KB2, RAF1, EIF4EBP1, SRC, SGK1, MTOR, APPL1, PRKCA, CYP19A1, PRKACA, BDNF, RHEB, AREG

Diagram labels: Legend; Protein; mRNA; Enzyme complex; Protein-protein interaction; Leads to through unknown mechanism; Positive regulation of gene expression; Phosphorylation; Induced catalysis; Induced activation
References:
- Telikicherla, D. et al. (2011) A comprehensive curated resource for Follicle Stimulating Hormone signaling. BMC Research Notes. 4, 408.. PMID 21996254